Isophenoxazine (cpd01462) in ModelSEED biochemistry

formula C12H8N2O2, charge 0, mass 212.0; SMILES Nc1cc2nc3ccccc3oc-2cc1=O; InChIKey RDJXPXHQENRCNG-UHFFFAOYSA-N

Synonyms: 2-Aminophenoxazin-3-one; 2-amino-3-phenoxazone; 2-amino-3H-phenoxazin-3-one; 2-amino-phenoxazin-3-one; 2-aminophenoxazin-3-one; 2-aminophenoxazon; 2-aminophenoxazone; 3-Aminophenoxazone

KEGG C02161; MetaCyc ISOPHENOXAZINE; ChEBI 17293

Formed in:
- 3 O2 + 4 o-Aminophenol => 6 H2O + 2 Isophenoxazine (rxn00054, EC 1.10.3.4)
- O2 + 2 o-Aminophenol + Acceptor <=> 2 H2O + Isophenoxazine + Donor-H2 (rxn20469, EC 1.10.3.4)
- 2 1,2-Benzoquinone monoimine + Acceptor <=> Isophenoxazine + Donor-H2 (rxn23429)
- A + 2 1,2-Benzoquinone monoimine <=> Isophenoxazine + AH2 (rxn39920)
- O2 + 4 1,2-Benzoquinone monoimine => 2 H2O + 2 Isophenoxazine (rxn43033)
- O2 + 2 o-Aminophenol + Sulfur-Acceptors <=> 2 H2O + 2 H+ + Isophenoxazine + Donor-H2 (rxn48923)
Consumed in:
- 2 H+ + Isophenoxazine => 2 1,2-Benzoquinone monoimine (rxn14105, EC 1.10.3.4)